MNXR154012: Oxidation of atorvastatin lactone to 4-hydroxy-atorvastatin-lactone in hepatocytes

Reaction: H(+) (MNXM1) + O2 (MNXM735438) + NADPH (MNXM738702) + atorvastatin lactone (MNXM744660) = NADP(+) (MNXM5) + 4-hydroxy-atorvastatin-lactone / para-hydroxy-atorvastatin lactone (MNXM744449) + H2O (WATER)
Mass and charge balanced.

The same reaction in each source database:
- BiGG 4HATVLACOXDhc (Oxidation of atorvastatin lactone to 4-hydroxy-atorvastatin-lactone in hepatocytes): H2O H2O + Nicotinamide adenine dinucleotide phosphate + 4-hydroxy-atorvastatin-lactone / para-hydroxy-atorvastatin lactone = H+ + Nicotinamide adenine dinucleotide phosphate - reduced + O2 O2 + Atorvastatin-lactone
- VMH 4HATVLACOXDhc: O2 + h + Nicotinamide adenine dinucleotide phosphate - reduced + atorvastatin-lactone => Water + Nicotinamide adenine dinucleotide phosphate + 4-hydroxy-atorvastatin-lactone / para-hydroxy-atorvastatin lactone
